Pathway figure: Contribution of type III effectors to proteasome-dependent protein degradation
Paper: Behind the lines–actions of bacterial type III effector proteins in plant cells. Daniela Büttner. FEMS Microbiol Rev. 2016 Nov;40(6):894-937. PMC5091034, F4

Caption: Contribution of type III effectors to proteasome-dependent protein degradation. (A) Model of the proteasome-dependent protein degradation pathway. Ubiquitin (Ub) is activated by the ubiquitin-activating enzyme (E1) and transferred to the ubiquitin-conjugating enzyme (E2), which interacts with the ubiquitin ligase (E3). E3 ubiquitin ligases are divided into several classes according to the presence of a HECT, RING or U-box domain. RING domain-containing E3 ubiquitin ligases can be part of a multimeric protein complex such as the SCF complex, which consists of a RING-box protein, the molecular scaffold protein cullin, an Arabidopsis SKP1-like protein (ASK1) and an F-box protein, which binds the substrate of the E3 ligase. E3 enzymes mediate the transfer of ubiquitin molecules to the substrate, thus leading to the formation of poly-ubiquitin chains, which allow the targeting of proteins to the proteasome. The proteasome consists of two 19S regulatory and a 20S core particle and catalyzes the unfolding and degradation of polyubiquitinated proteins. (B) Domain structure of the effector protein AvrPtoB from P. syringae. The regions of AvrPtoB, which provide binding sites for the AvrPtoB interaction partners Pto, Bti9, Fen, FLS2 and BAK1, are indicated. References: (1) Dong et al. ; (2) Xiao et al. ; (3) Mathieu, Schwizer and Martin ; (4) Rosebrock et al. ; (5) Shan et al. ; (6) Cheng et al. ; (7) Zeng et al. ; (8) Gimenez-Ibanez et al. ; (9) Göhre et al. Experimental evidence for the presence of two Pto-binding sites in AvrPtoB (indicated as orange boxes) was reported by Mathieu, Schwizer and Martin (). Numbers refer to amino acid positions in AvrPtoB. (C) HopM1 from P. syringae induces the degradation of its interaction partner AtMIN7. The HopM1-mediated degradation of AtMIN7 depends on the activity of the proteasome. (D) The effector protein XopL from X. campestris pv. vesicatoria triggers the ubiquitination of plant proteins. XopL contains an N-terminal LRR and a C-terminal E3 ubiquitin ligase domain. The plant targets of XopL are unknown. Numbers refer to amino acid positions in XopL. (E) GALA proteins from R. solancearum contain an F-box domain and were proposed to associate with components of the SCF complex. In agreement with this hypothesis, an interaction between GALA proteins and ASK proteins has been shown. A contribution of GALA proteins to the ubiquitination of substrates of the SCF complex remains to be demonstrated. (F) XopJ from Xanthomonas spp. and HopZ4 from P. syringae interact with the proteasome subunit RPT6 and suppress the activity of the proteasome. XopJ leads to the degradation of RPT6. (G) XopP from X. oryzae pv. oryzae interacts with the U box E3 ubiquitin ligase PUB44 from rice and inhibits its activity.
